hydroxysteroid 11-beta dehydrogenase 2
Class: enzyme
Family: Oxidoreductases
Genes: human HSD11B2; mouse Hsd11b2

Ligands:
enoxolone (inhibitor, inhibition; pIC50 6.4; rat; PMID 19914836)
enoxolone (inhibitor, inhibition; pIC50 8.9; human; PMID 25590374)